MNXR107103: 4-sulfobenzoate,NADH:oxygen oxidoreductase (3,4-hydroxylating, sulfite-forming)

Reaction: NADH (MNXM10) + 4-sulfobenzoate (MNXM2088) + O2 (MNXM735438) = 3,4-dihydroxybenzoate (MNXM1137687) + sulfite (MNXM726339) + NAD(+) (MNXM8)
Mass and charge balanced.
Compounds:
- NADH (MNXM10; chebi:57945), C21H27N7O14P2, charge -2, SMILES NC(=O)C1=CN([C@@H]2O[C@H](COP(=O)([O-])OP(=O)([O-])OC[C@H]3O[C@@H](N4C=NC5=C4N=CN=C5N)[C@H](O)[C@@H]3O)[C@@H](O)[C@H]2O)C=CC1
- 4-sulfobenzoate (MNXM2088; chebi:20476), C7H4O5S, charge -2, SMILES O=C([O-])C1=CC=C(S(=O)(=O)[O-])C=C1
- O2 (MNXM735438; chebi:15379), O2, charge 0, SMILES O=O
- 3,4-dihydroxybenzoate (MNXM1137687; chebi:36241), C7H5O4, charge -1, SMILES O=C([O-])C1=CC(O)=C(O)C=C1
- sulfite (MNXM726339; chebi:17359), O3S, charge -2, SMILES O=S([O-])[O-]
- NAD(+) (MNXM8; chebi:57540), C21H26N7O14P2, charge -1, SMILES NC(=O)C1=CC=C[N+]([C@@H]2O[C@H](COP(=O)([O-])OP(=O)([O-])OC[C@H]3O[C@@H](N4C=NC5=C4N=CN=C5N)[C@H](O)[C@@H]3O)[C@@H](O)[C@H]2O)=C1
EC numbers: 1.14.12.8 (4-sulfobenzoate 3,4-dioxygenase)

The same reaction in each source database:
- KEGG R01636 (4-sulfobenzoate,NADH:oxygen oxidoreductase (3,4-hydroxylating, sulfite-forming)): 4-Sulfobenzoate + Oxygen + NADH + H+ <=> 3,4-Dihydroxybenzoate + Sulfite + NAD+
- MetaCyc 4-SULFOBENZOATE-34-DIOXYGENASE-RXN: dioxygen + NADH + 4-sulfobenzoate => sulfite + NAD+ + protocatechuate
- Rhea 13937: 4-sulfobenzoate + NADH + O2 = 3,4-dihydroxybenzoate + sulfite + NAD(+)
- ModelSEED rxn01197 (4-sulfobenzoate,NADH:oxygen oxidoreductase (3,4-hydroxylating, sulfite-forming); 4-sulfobenzoate 3,4-dioxygenase; 4-sulfobenzoate 3,4-dioxygenase system; 4-sulfobenzoate dioxygenase; 4-sulfobenzoate,NADH:oxygen oxidoreductase (3,4-hydroxylating,; R01636; sulfite-forming)): NADH + O2 + H+ + 4-Sulfobenzoate = NAD + Sulfite + Protocatechuate
